Candidate Homo sapiens genes, from OCR of the figure and alias matching: PYY, RARA, TH

Caption: The hunger signaling pathway constructed in the IPA program colored according to genes correlating with circulating leptin levels. Red indicates a positive correlation coefficient and green indicates a negative correlation coefficient. Intensity of the color is related to the strength of the correlation.
Paper: The effects of graded levels of calorie restriction: VI. Impact of short-term graded calorie restriction on transcriptomic responses of the hypothalamic hunger and circadian signaling pathways. Davina Derous, et al. Aging (Albany NY). 2016 Apr;8(4):642-661. PMC4925820, F4
Pathway figure: The hunger signaling pathway constructed in the IPA program colored according to genes correlating with circulating leptin levels
